Signed pathway graph from NCI-PID. Organism: Homo sapiens.

- PI-4-5-P2 activates or gives rise to (+) DAG; IP3; PI-3-4-5-P3
- GTP activates or gives rise to (+) GDP; PAK1
- RAC1/GDP activates or gives rise to (+) GDP; PAK1
- Cholesterol activates or gives rise to (+) Nephrin/NEPH1/podocin/Cholesterol
- heterophilic cell adhesion activates or gives rise to (+) Nephrin/NEPH1
- homophilic cell adhesion activates or gives rise to (+) Nephrin/NEPH1
- Nephrin/NEPH1/ZO-1 is a complex of TJP1, Nephrin/NEPH1
- Nephrin/NEPH1/Par3/Par6/Atypical PKCs is a complex of Par3/Par6/Atypical PKCs, Nephrin/NEPH1
- Nephrin/NEPH1/Par3/Par6/Atypical PKCs promotes (+) establishment of cell polarity (process)
- Nephrin/NEPH1/Par3/Par6/Atypical PKCs suppresses (-) positive regulation of NF-kappaB transcription factor activity (process)
- Nephrin/NEPH1/podocin is a complex of NPHS2, Nephrin/NEPH1
- Nephrin/NEPH1/podocin activates or gives rise to (+) PI3K Class IA family; Nephrin/NEPH1/podocin; Nephrin/NEPH1/podocin/Cholesterol; FYN
- FYN activates or gives rise to (+) Nephrin/NEPH1/podocin
- Nephrin/NEPH1/beta Arrestin2 is a complex of FYN, ARRB2, Nephrin/NEPH1
- Nephrin/NEPH1/beta Arrestin2 promotes (+) regulation of endocytosis (process)
- Nephrin/NEPH1/podocin/Cholesterol activates or gives rise to (+) TRPC6
- Nephrin/NEPH1/podocin/PLCgamma1 is a complex of PLCG1, Nephrin/NEPH1/podocin
- Nephrin/NEPH1/podocin/PLCgamma1 activates or gives rise to (+) IP3
- IP3 activates or gives rise to (+) Ca2+
- Nephrin/NEPH1/podocin/GRB2 is a complex of GRB2, Nephrin/NEPH1/podocin
- Nephrin/NEPH1/podocin/GRB2 promotes (+) cytoskeleton organization (process)
- Nephrin/NEPH1/podocin/CD2AP is a complex of CD2AP, Nephrin/NEPH1/podocin
- Nephrin/NEPH1/podocin/CD2AP activates or gives rise to (+) PI3K Class IA family
- PI3K Class IA family activates or gives rise to (+) PAK1; PI-3-4-5-P3
- PI-3-4-5-P3 activates or gives rise to (+) AKT1
- AKT1 activates or gives rise to (+) BAD
- BAD suppresses (-) apoptosis (process)
- PAK1 activates or gives rise to (+) MAP2K4
- PAK1 promotes (+) lamellipodium assembly (process)
- MAP2K4 activates or gives rise to (+) JNK family
- JNK family activates or gives rise to (+) JUN; JNK family
- Nephrin/NEPH1/podocin/NCK1-2 is a complex of NCK1-2, Nephrin/NEPH1/podocin
- Nephrin/NEPH1/podocin/NCK1-2/N-WASP is a complex of WASL, Nephrin/NEPH1/podocin/NCK1-2
- Nephrin/NEPH1/podocin/NCK1-2/N-WASP promotes (+) cytoskeleton organization (process)

Genes (15): AKT1, ARRB2, BAD, CD2AP, FYN, GRB2, JUN, MAP2K4, NPHS2, PAK1, PLCG1, RAC1, TJP1, TRPC6, WASL

Pathway: Nephrin/Neph1 signaling in the kidney podocyte